Inter-study and time-dependent variability of metabolite abundance in cultured red blood cells
Inter-study and time-dependent variability of metabolite abundance in cultured red blood cells. Shivendra G. Tewari, et al. Malar J. 2021;20:299. PMC8254254, F5

Overview of estimated metabolic fluxes at 0 h in red blood cells (RBC) maintained under pure Roswell Park Memorial Institute culture medium. A Model-predicted RBC fluxes at 0 h have been overlaid on a drawing of the RBC metabolic network [] using the Escher web tool []. The shaded boxes highlight glycolysis, bicarbonate buffering, nucleotide metabolism, and glutathione synthesis in the RBC. B Detailed view of RBC enzyme fluxes at 0 h converting glucose into lactate. The shaded boxes highlight the pentose phosphate pathway and remnant reactions of the tricarboxylic acid (TCA) cycle. The orange circles denote metabolites, and thick/thin lines represent enzymes. The line thickness is proportional to the magnitude of enzymatic flux. DPGM, diphosphoglyceromutase; DGPase, diphosphoglycerate phosphatase; ENO, enolase; FBA, fructose bisphosphate aldolase; GAPD, glyceraldehyde 3-phosphate dehydrogenase; gDW, gram dry weight of RBC; glc-D(e), medium d-glucose; GLCt1r, glucose transporter; HEX1, hexokinase; lac-L(e), medium l-lactate; LACt2r, l-lactate reversible transport via proton symport; LDH, l-lactate dehydrogenase; PFK, phosphofructokinase; PGI, glucose 6-phosphate isomerase; PGK, phosphoglycerate kinase; PGM, phosphoglycerate mutase; PYK, pyruvate kinase; TCA, tricarboxylic acid; TPI, triose-phosphate isomerase
